EC 4.2.3.63: (+)-cubenene synthase (BRENDA)
Reaction: (2E,6E)-farnesyl diphosphate = (+)-cubenene + diphosphate
Class: Lyases > Carbon-oxygen lyases > Acting on phosphates

Protein:
- Streptomyces sp., Streptomyces sp. LL-B7 [Cane 1993, Cane 1995]
- bifunctional (+)-cubenene synthase and (+)-epicubenol synthase; Heteroscyphus planus [Nabeta 1997]

Reaction and mechanism:
- (2E,6E)-farnesyl diphosphate = (+)-cubenene + diphosphate (the initial isomerization of farnesyl diphosphate to (3R)-nerolidyl diphosphate takes place with suprafacial stereochemistry. Ionization of (3R)-nerolidyl diphosphate and attack by the 10-11 double bond on the re face of the cisoid allylic cation-diphosphate anion pair generates the cis-germacradienyl cation. A second electrophilic cyclization gives the cadinanyl cation, which upon a 1.2-hydride shift and syn capture of water generates epicubenol); Streptomyces sp. [Cane 1995]

Natural substrates and products:
- (2E,6E)-farnesyl diphosphate + H2O -> (+)-epicubenol + diphosphate (specific substrate; product: reaction proceeds via 1,2- and 1,3-hydride shifts. (3R)-nerolidyl diphosphate is an intermediate in the cyclization. The initial isomerization of farnesyl diphosphate to (3R)-nerolidyl diphosphate takes place with suprafacial stereochemistry. Ionization of (3R)-nerolidyl diphosphate and attack by the 10-11 double bond on the re face of the cisoid allylic cation-diphosphate anion pair generates the cis-germacradienyl cation. A second electrophilic cyclization gives the cadinanyl cation, which upon a 1.2-hydride shift and syn capture of water generates epicubenol); Streptomyces sp., Streptomyces sp. LL-B7 [Cane 1995]
- (2E,6E)-farnesyl diphosphate -> (+)-cubenene + diphosphate (specific substrate); Streptomyces sp., Streptomyces sp. LL-B7 [Cane 1995]

Substrates and products:
- (2E,6E)-farnesyl diphosphate -> (+)-cubenene + diphosphate (product: reaction proceeds via 1,3-hydride shift. (3R)-nerolidyl diphosphate is an intermediate in the cyclization. Cyclization of [ 13,13,13-2H3]farnesy1 diphosphate with crude epicubenol synthase gives [ 13,13,13-2H3]epicubenol); Streptomyces sp., Streptomyces sp. LL-B7 [Cane 1993]
- (2E,6E)-farnesyl diphosphate -> (+)-cubenene + diphosphate (specific substrae; product: (+)-cubenene synthase and (+)-epicubenol synthase are dual functions of the same enzyme); Heteroscyphus planus [Nabeta 1997]
- (2E,6E)-farnesyl diphosphate -> (+)-cubenene + diphosphate (specific substrate; product: reaction proceeds via 1,2- and 1,3-hydride shifts. (3R)-nerolidyl diphosphate is an intermediate in the cyclization. The initial isomerization of farnesyl diphosphate to (3R)-nerolidyl diphosphate takes place with suprafacial stereochemistry. Ionization of (3R)-nerolidyl diphosphate and attack by the 10-11 double bond on the re face of the cisoid allylic cation-diphosphate anion pair generates the cis-germacradienyl cation. A second electrophilic cyclization gives the cadinanyl cation, which upon a 1.2-hydride shift and syn capture of water generates epicubenol); Streptomyces sp., Streptomyces sp. LL-B7 [Cane 1995]

Specific activity:
- 268 µmol/min/mg (pH not specified in the publication, temperature not specified in the publication); Heteroscyphus planus [Nabeta 1997]

References:
[Cane 1993] Cane, D.; Tandon, M.; Prabhakaran, P. Epicubenol synthase and the enzymatic cyclization of farnesyl diphosphate (1993), J. Am. Chem. Soc., 115, 8103-8106.
[Cane 1995] Cane, D.; Tandon, M. Epicubenol synthase and the stereochemistry of the enzymatic cyclization of farnesyl and nerolidyl diphosphate (1995), J. Am. Chem. Soc., 117, 5602-5603.
[Nabeta 1997] Nabeta, K.; Fujita, M.; Komuro, K.; Katayama, K.; Takasawa, T. In vitro biosynthesis of cadinanes by cell-free extracts of cultured cells of Heteroscyphus planus (1997), J. Chem. Soc., 1, 2065-2070.